SynGO synapse annotation of Rims3
GO-CAM causal activity model. Organism: Rattus norvegicus.
Rationale: The authors use RNA knockdown for RIM3gamma in cultured neurons to study its role in synapse stability. RIM3 knockdown led to a pronounced reduction in the number of synapsin and PSD95 puncta per um dendrite. In addition, there was a strong reduction in the number of dendritic spines. This suggests that RIM3gamma plays are role in the formation or elimination of synapses. It should be noted that the knockdown used had more widespread phenotype that include a strong defect in neuronal arborization (Figure 3). It is currently unclear whether the observed phenotype on synapse density is independent of the arborization effect. The knockdown used was verified with a custom made antibody and western blot analysis (Figure 3A).. Experimental description: The studies were performed on brains of Wistar rats of either sex (Charles River).

Annotated activities:
1. activity of Rims3 [RNAi, cell-based assay, confocal microscopy: PMID 23303958]
   part of: regulation of synapse organization (occurs in glutamatergic synapse (part of hippocampal formation)) [PMID 23303958]
2. activity of Rims3 [RNAi, cell-based assay, confocal microscopy: PMID 23303958]
   part of: regulation of synapse organization (occurs in glutamatergic synapse) [PMID 23303958]

Gene products: Rims3